L-leucine biosynthesis in Desulforamulus reducens (strain ATCC BAA-1160 / DSM 100696 / MI-1) (Desulfotomaculum reducens)

Class: Amino-acid biosynthesis

Sub-pathway: L-leucine from 3-methyl-2-oxobutanoate
Step 1 of 4: 2-isopropylmalate synthase, gene leuA (Dred_0285), UniProt A4J181, EC 2.3.3.13
  3-methyl-2-oxobutanoate + acetyl-CoA + H2O = (2S)-2-isopropylmalate + CoA + H(+) [RHEA:21524]
  Cofactors: Mn(2+)
  Location: Cytoplasm
  Evidence for the pathway: by sequence model
